MNXR199249: peptidoglycan N-acetylmuramate---N-acetyl-beta-D-glucosamine lyase

Reaction: G13345 + G13346 = G13347
Not balanced or not checked.
Compounds:
- G13345 (MNXM1566196; keggG:G13345)
- G13346 (MNXM1566197; keggG:G13346)
- G13347 (MNXM1566198; keggG:G13347)
EC numbers: 4.2.2.29 (peptidoglycan lytic transglycosylase)

The same reaction in each source database:
- KEGG R13248 (peptidoglycan N-acetylmuramate---N-acetyl-beta-D-glucosamine lyase): G13347 <=> G13345 + G13346
